TAX1BP1: innate immunity interactions
Curated in InnateDB. Organism: Homo sapiens.

Complex of 3 interactors (physical association). anti tag coimmunoprecipitation, kidney cell line, PMID 18239685
ITCH interacts with TAX1BP1 (physical association). anti tag coimmunoprecipitation, kidney cell line, PMID 18246070; affinity chromatography technology, PMID 18246070
TAX1BP1 interacts with CALCOCO2 (physical association). coimmunoprecipitation, epithelial cell, cervical cancer cell line, PMID 17635994; affinity chromatography technology, PMID 17635994
TAX1BP1 interacts with RIPK1 (physical association). anti tag coimmunoprecipitation, kidney cell line, PMID 17703191; anti tag coimmunoprecipitation, kidney cell line, PMID 18239685; anti tag coimmunoprecipitation, kidney cell line, PMID 18246070; affinity chromatography technology, PMID 19131965; affinity chromatography technology, PMID 18246070
TAX1BP1 interacts with STARD13 (physical association). two hybrid, PMID 14697242; anti tag coimmunoprecipitation, kidney cell line, PMID 14697242
TAX1BP1 interacts with TNFAIP3 (physical association). anti tag coimmunoprecipitation, kidney cell line, PMID 18239685; anti tag coimmunoprecipitation, kidney cell line, PMID 18246070; affinity chromatography technology, PMID 10435631; coimmunoprecipitation, PMID 11389905; affinity chromatography technology, PMID 11389905; affinity chromatography technology, PMID 23018911
TAX1BP1 physically interacts with TRAF6 (physical interaction). two hybrid, PMID 10920205; coimmunoprecipitation, kidney cell line, PMID 10920205; anti tag coimmunoprecipitation, kidney cell line, PMID 10920205; anti tag coimmunoprecipitation, kidney cell line, PMID 17703191; two hybrid, PMID 21988832
TAX1BP1 physically interacts with Tnfaip3 (physical interaction). anti tag coimmunoprecipitation, embryonic kidney cell line, PMID 11389905
TAX1BP1 physically interacts with UBC (physical interaction). pull down, PMID 18239685; protein array, PMID 19285159; pull down, PMID 19285159
TRAF6 interacts with TAX1BP1 (physical association). anti tag coimmunoprecipitation, kidney cell line, PMID 18239685; anti tag coimmunoprecipitation, kidney cell line, PMID 18246070; anti tag coimmunoprecipitation, PMID 17703191; affinity chromatography technology, PMID 10920205